MNXR182689: TRANS-RXNAVI-27988.ce.brachyexp.CPD-8538_CPD-8538

Reaction: PMF [side 1] + tRNA uridine [side 1] = PMF [side 2] + tRNA uridine [side 2]
Mass and charge balanced. Transport between compartments.

The same reaction in each source database:
- ModelSEED rxn39020 (TRANS-RXNAVI-27988.ce.brachyexp.CPD-8538_CPD-8538): H+ [outside] + tRNA uridine [outside] = H+ [inside] + tRNA uridine [inside]
